Thioredoxin reductase 1, cytoplasmic (gene TXNRD1, UniProt Q16881, HMDBP00134, locus 12q23-q24.1); also called GRIM-12, Gene associated with retinoic and IFN-induced mortality 12 protein, Gene associated with retinoic and interferon-induced mortality 12 protein, KM-102-derived reductase-like factor, TR, Thioredoxin reductase TR1

Organism: Homo sapiens
EC: 1.8.1.9, 1.11.1.2
Location: Isoform 5:Cytoplasm
General function: Involved in oxidoreductase activity
Specific function: Isoform 1 may possess glutaredoxin activity as well as thioredoxin reductase activity and induces actin and tubulin polymerization, leading to formation of cell membrane protrusions. Isoform 4 enhances the transcriptional activity of estrogen receptors alpha and beta while isoform 5 enhances the transcriptional activity of the beta receptor only. Isoform 5 also mediates cell death induced by a combination of interferon-beta and retinoic acid.
Domains: Pyr_redox (PF00070), Pyr_redox_2 (PF07992), Pyr_redox_dim (PF02852), Glutaredoxin (PF00462)

Reactions:
Thioredoxin + NADP = thioredoxin disulfide + NADPH (experimental data)
Thioredoxin + NADP = Thioredoxin disulfide + NADPH+Hydrogen Ion (experimental data; R02016)
reaction R03596 (experimental data)
reaction R09372 (experimental data)

Associated metabolites:
FAD; NADP; NADPH; Selenium; Selenocysteine; Arsenic trioxide (PMID 17640917); Spermidine (PMID 17139284, 17016423, 10592235); Hydrogen Ion; Hydrogen selenide; Water; Selenite; Methylselenic acid; Methaneselenol

Pathways:
Pyrimidine metabolism (map00240); Selenocompound metabolism (map00450)

Gene Ontology:
Biological process: cellular lipid metabolic process; cell proliferation; electron transport chain; signal transduction; hydrogen peroxide catabolic process; cell redox homeostasis; nucleobase-containing small molecule interconversion; mesoderm formation
Cellular component: cytosol; mitochondrion; nucleolus
Component: cytoplasm; intracellular part; cell part
Function: nadp or nadph binding; antioxidant activity; thioredoxin-disulfide reductase activity; oxidoreductase activity, acting on a sulfur group of donors; disulfide oxidoreductase activity; protein disulfide oxidoreductase activity; binding; catalytic activity; oxidoreductase activity; nucleotide binding; oxidoreductase activity, acting on nadh or nadph; oxidoreductase activity, acting on a sulfur group of donors, nad or nadp as acceptor; fad or fadh2 binding; nucleoside binding; electron carrier activity; purine nucleoside binding; adenyl nucleotide binding
Molecular function: NADP binding; electron carrier activity; flavin adenine dinucleotide binding; protein disulfide oxidoreductase activity; thioredoxin-disulfide reductase activity
Process: metabolic process; cellular process; oxidation reduction; cellular homeostasis; cell redox homeostasis

References:
PMID 15489334, PMID 15592455, PMID 19608861, PMID 18083107, PMID 7589432, PMID 8999974, PMID 9774665, PMID 14980707, PMID 8650234, PMID 8577704, PMID 15379556, PMID 15199063, PMID 16815975, PMID 18042542, PMID 17512005